The TMEM106 (TMEM106) Family (TC 9.B.23)

Transporter Classification Database family. Class 9: Incompletely Characterized Transport Systems; subclass 9.B: Putative transport proteins.

The TMEM106 (TMEM106) Family

TMEM106B variants are genetically associated with frontotemporal lobar degeneration with TDP-43 pathology (FTLD-TDP), and are considered a major risk factor for this disease. TMEM106B may also be involved in other pathologies such as Alzheimer's disease (AD) and amyotrophic lateral sclerosis (ALS). Schwenk et al. 2014 combined loss-of-function experiments, live imaging and proteomics to unveil the physiological roles played by TMEM106B and its binding partner MAP6 in lysosomal function and transport. Neuronal TMEM106B plays a central role in regulating lysosomal size, motility and responsiveness to stress (Stagi et al. 2014). Single-nucleotide polymorphisms: rs5848 (GRN), rs1990622 (TMEM106B), and rs704180 (ABCC9) are associated with hippocampal sclerosis of aging (HS-Aging), a common high-morbidity neurodegenerative condition in elderly persons (Nelson et al. 2015). The up-regulation of TMEM106B may increase the risk of FTLD by directly causing neurotoxicity and a pathological phenotype linked to FTLD-TDP (Suzuki and Matsuoka 2016). Nicholson and Rademakers 2016 summarized what was known about TMEM106B in 2016, including its role as a potential regulator of lysosomal function.

TMEM106C is overexpressed in hepatocellular carcinoma (HCC) cells, and inhibition of TMEM106C suppressed the proliferation and metastasis of HCC (Duan et al. 2021). Upregulation of TMEM106C correlated with sex, tumor stage, tumor grade and prognosis. Overexpression of TMEM106C was linked to functional networks involving organelle fission and cell cycle signaling pathways through the regulation of CDK kinases, E2F1 transcription factors and miRNAs. Thus, TMEM106C contributes to malignant characteristics and poor prognosis in HCC (Duan et al. 2021).

TMEM106A is silenced by promoter region hypermethylation and suppresses gastric cancer growth by inducing apoptosis (Xu et al. 2014). It activates mouse peritoneal macrophages via the MAPK and NF-κB signaling pathways (Dai et al. 2015). It is a tumor suppressor in human renal cancer, and may play a role in prostate, breast and ovarian cancers (Wu et al. 2017; Babalyan et al. 2016; Du et al. 2018). It inhibits cell proliferation and migration and induces apoptosis of lung cancer cells (Liu and Zhu 2018; Rizza et al. 2019). Moreover, inactivation of TMEM106A promotes lipopolysaccharide-induced inflammation via the MAPK and NF-kappaB signaling pathways in macrophages (Zhang et al. 2021).

Since the initial identification of TMEM106B as a risk factor for frontotemporal lobar degeneration (FTLD), multiple genetic studies have found TMEM106B variants to modulate disease risk in a variety of brain disorders and healthy aging (Perneel and Rademakers 2022). Neurodegenerative disorders are typically characterized by inclusions of misfolded proteins, and since lysosomes are an important site for cellular debris clearance, lysosomal dysfunction has been linked to neurodegeneration. Consequently, many causal mutations or genetic risk variants implicated in neurodegenerative diseases encode proteins involved in endosomal-lysosomal function. As an integral lysosomal transmembrane protein, TMEM106B regulates several aspects of lysosomal function, and multiple studies have shown that proper TMEM106B protein levels are crucial for maintaining lysosomal health. Perneel and Rademakers 2022 reviewed TMEM106B research. When TMEM106B is compromised, protein and lipid clearance by the lysosome is delayed. As TMEM106B contains putative lipid- and LC3-binding sites, this may be its primary function (Shafit-Zagardo et al. 2023).

The structure and functions of NDR1/HIN1-like (NHL) proteins in plant development and response to environmental stresses have been reported (Amato et al. 2025). The NON-RACE-SPECIFIC DISEASE RESISTANCE 1/harpin-induced 1-LIKE (NHL) gene family plays pivotal roles, including pathogen resistance, abiotic stress tolerance, and developmental regulation, underscoring their functional versatility in developmental and physiological processes of plants. NHL proteins often localize to the plasma membrane and contain conserved motifs, including the LEA2 and transmembrane domains, enabling dynamic interactions with signalling molecules and transcription factors. The ability of NHL proteins to dimerize and oligomerize further enhances their regulatory potential in signalling pathways. The review by Amato et al. 2025 explores the structural and functional diversity of NHL proteins including their localizations, interacting proteins, and responses to abiotic and biotic stresses, ion transport, seed germination, and responses to phytohormones. Future research integrating phylogenetics, and advanced tools including artificial intelligence will unlock the full potential of this gene family for breeding climate-resilient crops and agricultural sustainability.